Possible Homo sapiens genes, matched automatically to the figure's text: SLC7A2, NDUFA13, ASL, HK2, ORC1, ORC2, OAT, GC, ARG1

Caption: Crossroad in amino acid metabolism in macrophages and HCC cells. Metabolism of L-arginine and L-glutamine in M1 macrophages/HCC cells and M2 macrophages and mitochondrial function. In M1 macrophages and HCC cells, both L-arginine transporter and iNOS are overexpressed. The increased level of NO contributes to the activation of glycolytic enzymes, whereas citrulline produces fumarate, which supplies the interrupted TCA cycle. Furthermore, the increased L-glutamine uptake leads, via glutaminase, to L-glutamate, which takes part in the TCA cycle, supplying the energy needs of the cell and sustaining arginine metabolism through aspartate recycling. In M2 macrophages, L-arginine is converted into L-ornithine by overexpressed ARG1. L-ornithine is the substrate for the polyamine biosynthesis into the cytosol and produces L-glutamate in mitochondria through OAT. Upregulated GS transforms L-glutamate into L-glutamine, which HCC cells use as a carbon source. Abbreviation: ARG—L-arginine; SLC7A2—arginine transporter; iNOS—inducible nitric oxide synthase; NO—nitric oxide; GLUT1—glucose transporter isoform 1; PFK1—phosphofructo kinase 1; HK2—hexokinase 2; ASS—argininosuccinate syntase; ASL—argininosuccinate lyase; ASP—L-aspartate; GLU—L-glutamate; GLN—L-glutamine; ARG1—arginase; ODC—ornithine decarboxylase; GS—glutamine synthetase; AGC1/2—aspartate/glutamate carrier isoform 1 and 2; GC 1/2—glutamate carrier isoform 1 and 2; OXA—oxalacetate; AST—aspartate aminotransferase; GDH—glutamate dehydrogenase; αKG—α-ketoglutarate; TCA cycle—tricarboxylic acid cycle; ORN—L-ornithine; ORC 1/2—ornithine carrier isoform 1 and 2; OAT—ornithine aminotransferase. Red arrows indicate enzymes or pathways that are upregulated
Paper: Metabolic Crossroad Between Macrophages and Cancer Cells: Overview of Hepatocellular Carcinoma. Anna Santarsiero, et al. Biomedicines. 2024 Dec;12(12). PMC11727080, F2
Pathway figure: Crossroad in amino acid metabolism in macrophages and HCC cells
